Organism: Frankia alni (strain DSM 45986 / CECT 9034 / ACN14a)

Sub-pathway: CoA from (R)-pantothenate
Step 1 of 5: Type III pantothenate kinase, gene coaX (FRAAL6674), UniProt Q0RB90, EC 2.7.1.33
  (R)-pantothenate + ATP = (R)-4'-phosphopantothenate + ADP + H(+) [RHEA:16373]
  Cofactors: NH4(+), K(+)
  Location: Cytoplasm
  Evidence for the pathway: by sequence model
Step 4 of 5: Phosphopantetheine adenylyltransferase, gene coaD (FRAAL5808), UniProt Q0RDM7, EC 2.7.7.3
  (R)-4'-phosphopantetheine + ATP + H(+) = 3'-dephospho-CoA + diphosphate [RHEA:19801]
  Cofactors: Mg(2+)
  Location: Cytoplasm
  Function: Reversibly transfers an adenylyl group from ATP to 4'-phosphopantetheine, yielding dephospho-CoA (dPCoA) and pyrophosphate.
  Evidence for the pathway: by sequence model

Pathway: coenzyme A biosynthesis (cofactor biosynthesis) in Frankia alni (strain DSM 45986 / CECT 9034 / ACN14a).
